NOSIP mediated eNOS trafficking
Signed pathway graph from Reactome. Organism: Homo sapiens.

eNOS:NOSIP is a complex of palmitoylated, myristoylated eNOS dimer, NOSIP
eNOS:NOSIP activates or gives rise to (+) eNOS:NOSIP

Genes (1): NOSIP